prespore-specific regulator
KEGG ortholog K06314
Symbol: rsfA

Functional classification:
KEGG Orthology (KO) > Brite Hierarchies > Protein families: genetic information processing > Transcription factors
Transcription factors > Prokaryotic type > Other transcription factors > Others

Genes in model organisms:
Bacillus subtilis subsp. subtilis 168: rsfA
